Organism: Bacillus subtilis 168
Source: SubtiWiki

Genes in order:
1. ypmA (BSU_22390): unknown
2. tseB (BSU_22380): regulator of PBP 2A
3. aspB (BSU_22370): aspartate transaminase

Operon: ympA to aspB operon
